Organism: Homo sapiens
Cofactors: 2 Fe3+
EC: 1.13.11.27
Copies in the complex: 2

## Reactions catalysed
4-Hydroxyphenylpyruvic acid + Oxygen => Homogentisic acid + Carbon dioxide

## Function
Key enzyme in the degradation of tyrosine.

Enzyme or complex: 4-hydroxyphenylpyruvate dioxygenase (HPD, UniProt P32754)